Relations of Homo sapiens PNPLA3 in HumanCyc, through Pathway Commons
These relations were computed from reaction records, so a cited paper may support only one of the underlying steps.

PNPLA3 catalyses a step that follows the step catalysed by DGAT1 [PMID 9756920, 11481335, 14521909, 15364929, 15671038, 20034933 and 1 more]; DGAT2 [PMID 9756920, 11481335, 14521909, 15364929, 15671038, 20034933 and 1 more]; MOGAT1; MOGAT3.
PNPLA3 catalyses a step that precedes the step catalysed by AGK; CEPT1 [PMID 10191259, 10893425, 12216837, 12221122, 15364929, 17132865 and 2 more]; DGAT1 [PMID 9756920, 11481335, 14521909, 15364929, 15671038, 20034933 and 1 more]; DGAT2 [PMID 9756920, 11481335, 14521909, 15364929, 15671038, 20034933 and 1 more]; DGKA; DGKB; DGKD; DGKE; DGKG; DGKH; DGKI; DGKK; DGKQ; DGKZ; MOGAT1; MOGAT3; SELENOI [PMID 10191259, 10893425, 12216837, 12221122, 15364929, 17132865 and 2 more].